Vmn1r14 (MGI:MGI:2148528)
GO-CAM causal activity model. Organism: Mus musculus.

Annotated activities:
- Vmn1r14 acts causally upstream of or within sensory perception of chemical stimulus [author statement supported by traceable reference: PMID 11116090]
- Vmn1r14 has signaling receptor activity [sequence similarity: PMID 11116090]